DOT6 (SGD:S000000890)
GO-CAM causal activity model. Organism: Saccharomyces cerevisiae S288C.

Annotated activities:
- DOT6 acts in subtelomeric heterochromatin formation [PMID 9755194]
- DOT6 acts in regulation of transcription by RNA polymerase II [PMID 19158363]
- DOT6 acts in rDNA heterochromatin formation [PMID 9755194]
- DOT6 has sequence-specific DNA binding [PMID 19158363]
Other statements:
- DOT6 (located in cytoplasm) [PMID 14562095]
- DOT6 (located in nucleus) [PMID 14562095]
- DOT6 (part of Rpd3L-Expanded complex) [PMID 19040720]